Kinetic measurements of one enzymatic reaction
Klebsiella pneumoniae: tyrosine transaminase (EC 2.6.1.5), tyrB (O85746). Source: Tyrosine aminotransferase catalyzes the final step of methionine recycling in Klebsiella pneumoniae (PMID 10074065).
  forward direction; cofactor Pyridoxal phosphate; rate law Michaelis-Menten; recombinant; 37 °C; concentration(Pyridoxal phosphate) 5e-05 M, Vmax 0.0001232 ± 8.667e-06 mol s^-1 g^-1, Km(Oxaloacetate) 0.006 ± 0.00091 M, concentration(Oxaloacetate) 1e-05 to 0.01 M, concentration(L-Tyrosine) 0.005 M

Reaction: L-Tyrosine + Oxaloacetate <-> L-Aspartate + 3-(4-Hydroxyphenyl)pyruvate (SABIO-RK)